4-(5-(4-chlorophenyl)-3-(trifluoromethyl)-1H-pyrazol-1-yl)benzenesulfonamide
organism not stated, Comparative Toxicogenomics Database, MeSH C119130

4-(5-(4-chlorophenyl)-3-(trifluoromethyl)-1H-pyrazol-1-yl)benzenesulfonamide results in decreased activity of protein:
- PTGS2 (PMID 10484518)

Interactions in context:
- 4-(5-(4-chlorophenyl)-3-(trifluoromethyl)-1H-pyrazol-1-yl)benzenesulfonamide inhibits the reaction [HGF protein results in increased phosphorylation of MAPK1 protein] (PMID 11891194)
